Pathway figure: Schema for potential state of canonical Wnt signaling pathway in mouse models
Paper: Computational Identification of Key Regulators in Two Different Colorectal Cancer Cell Lines. Darius Wlochowitz, et al. Front Genet. 2016;7:42. PMC4820448, F5
Candidate Homo sapiens genes, from OCR of the figure and alias matching: WNT1, WNT9B, WNT9A, WNT4, WNT5B, WNT5A, WNT10A, WNT7B, WNT16, WNT3, WNT2B, CTNNB1, WNT2, WNT6, WNT7A, WNT10B, WNT11, WNT3A, WNT8A, WNT8B

Caption: Schema for potential state of canonical Wnt signaling pathway in mouse models. (A) Wnt signaling is activated in 1638N-T1. (B) Wnt signaling is inhibited in CMT-93 through cross-talks with VDR- and/or LXR-induced pathways. Interaction of tumor cells with the microenvironment has an impact on cell proliferation, invasion, and metastasis in mouse models. Signature genes and transcription factors/cofactors, whose binding sites were found to be enriched in promoters, are indicated by a red asterisk or a yellow asterisk, respectively.
